Organism: Mus musculus
Source: PhosphoSitePlus kinase-substrate dataset
Notation: residue and position, then seven residues on each side, with modifiable residues in lower case

Substrates (17):
- Mybpc3 (myosin binding protein C, cardiac): S302 sLLKKRDsFRRDskL (in vivo and in vitro); S273 RsAFRRtsLAGAGRR (in vivo and in vitro); S302 sLLKKRDsFRRDskL (in vivo and in vitro, human kinase)
- Gng12 (guanine nucleotide binding protein (G protein), gamma 12): S2 ______MssktAstN (in vitro, rat kinase)
- Nsf (N-ethylmaleimide sensitive fusion protein): S460 MNRHIKAstkVEVDM in AAA_lid_3 (in vivo)
- Tjp1 (tight junction protein 1): S168 AsRERsLsPRsDRRs (in vivo, human kinase)
- Traf2 (TNF receptor-associated factor 2): T117 DGCTWKGtLKEYESC (in vivo and in vitro)
- Gabrg2 (gamma-aminobutyric acid type A receptor, subunit gamma 2): S365 FVSNRkPskDkDkkk in Neur_chan_memb (in vivo)
- Irs1 (insulin receptor substrate 1): S318 MVGGKPGsFRVRASs (in vitro, human kinase)
- Nrip1 (nuclear receptor interacting protein 1): S102 AAKRKRLsDsIVNLN in NRIP1_repr_1 (in vitro); S1003 VTDHRTFsYPGMVKT in NRIP1_repr_4 (in vitro)
- Krt8 (keratin 8): S9 sIRVTQKsYkMstsG in Keratin_2_head (in vivo, rat kinase); S24 PrAFssRsFtsGPGA in Keratin_2_head (in vivo, rat kinase); S9 sIRVTQKsYkMstsG in Keratin_2_head (in vitro, human kinase); S24 PrAFssRsFtsGPGA in Keratin_2_head (in vitro, human kinase); S47 RVGsssssFRGSMGT in Keratin_2_head (in vitro, human kinase)
- Aicda (activation-induced cytidine deaminase): S3 _____MDsLLMKQKK (in vitro, human kinase)
- Tnni3 (troponin I, cardiac 3): S24 APVRRRssANyRAYA in Troponin-I_N (in vitro); S23 PAPVRRRssANyRAY in Troponin-I_N (in vitro)
- Tnnt2 (troponin T2, cardiac): S211 QAQtERKsGKRQtER in Troponin (in vivo, human kinase)
- Arhgef15 (Rho guanine nucleotide exchange factor 15): S107 PSPVSRRsIsPEPAP (in vivo and in vitro, human kinase); S109 PVSRRsIsPEPAPCS (in vivo and in vitro, human kinase)
- Oprm1 (opioid receptor, mu 1): S363 STIEQQNsARIRQNt (in vitro, human kinase)
- Stat3 (signal transducer and activator of transcription 3): S727 NtIDLPMsPRTLDSL (in vivo and in vitro)
- Prkd1 (protein kinase D1): S744 ARIIGEksFRRsVVG in Pkinase (in vivo and in vitro); S748 GEksFRRsVVGtPAy in Pkinase (in vivo and in vitro)
- Itgb1 (integrin beta 1 (fibronectin receptor beta)): T788 PIyksAVttVVNPky in Integrin_b_cyt (in vivo); T789 IyksAVttVVNPkyE in Integrin_b_cyt (in vivo)

Kinase: Prkce (protein kinase C, epsilon)
